Participants:
- an N(4)-{beta-D-Gal-(1->4)-beta-D-GlcNAc-(1->2)-alpha-D-Man-(1->3)-[beta-D-GlcNAc-(1->4)]-[beta-D-GlcNAc-(1->2)-alpha-D-Man-(1->6)]-beta-D-Man-(1->4)-beta-D-GlcNAc-(1->4)-beta-D-GlcNAc}-L-asparaginyl-[protein]: GENERIC:20503; reactive part an N(4)-{beta-D-Gal-(1->4)-beta-D-GlcNAc-(1->2)-alpha-D-Man-(1->3)-[beta-D-GlcNAc-(1->4)]-[beta-D-GlcNAc-(1->2)-alpha-D-Man-(1->6)]-beta-D-Man-(1->4)-beta-D-GlcNAc-(1->4)-beta-D-GlcNAc}-L-Asn residue (CHEBI:234193)
- UDP-alpha-D-galactose [UDP-α-D-galactose(2−)]: CHEBI:66914; formula C15H22N2O17P2, charge -2; SMILES O=c1ccn([C@@H]2O[C@H](COP(=O)([O-])OP(=O)([O-])O[C@H]3O[C@H](CO)[C@H](O)[C@H](O)[C@H]3O)[C@@H](O)[C@H]2O)c(=O)[nH]1
- an N(4)-{beta-D-Gal-(1->4)-beta-D-GlcNAc-(1->2)-alpha-D-Man-(1->3)-[beta-D-GlcNAc-(1->4)]-[beta-D-Gal-(1->4)-beta-D-GlcNAc-(1->2)-alpha-D-Man-(1->6)]-beta-D-Man-(1->4)-beta-D-GlcNAc-(1->4)-beta-D-GlcNAc}-L-asparaginyl-[protein]: GENERIC:20501; reactive part an N(4)-{beta-D-Gal-(1->4)-beta-D-GlcNAc-(1->2)-alpha-D-Man-(1->3)-[beta-D-GlcNAc-(1->4)]-[beta-D-Gal-(1->4)-beta-D-GlcNAc-(1->2)-alpha-D-Man-(1->6)]-beta-D-Man-(1->4)-beta-D-GlcNAc-(1->4)-beta-D-GlcNAc}-L-Asn residue (CHEBI:234185)
- UDP [UDP(3−)]: CHEBI:58223; formula C9H11N2O12P2, charge -3; SMILES O=c1ccn([C@@H]2O[C@H](COP(=O)([O-])OP(=O)([O-])[O-])[C@@H](O)[C@H]2O)c(=O)[nH]1
- H(+) [hydron]: CHEBI:15378; formula H, charge 1; SMILES [H+]
Reaction SMILES (left to right): *N[C@@H](CC(=O)N[C@@H]1O[C@H](CO)[C@@H](O[C@@H]2O[C@H](CO)[C@@H](O[C@@H]3O[C@H](CO[C@H]4O[C@H](CO)[C@@H](O)[C@H](O)[C@@H]4O[C@@H]4O[C@H](CO)[C@@H](O)[C@H](O)[C@H]4NC(C)=O)[C@@H](O[C@@H]4O[C@H](CO)[C@@H](O)[C@H](O)[C@H]4NC(C)=O)[C@H](O[C@H]4O[C@H](CO)[C@@H](O)[C@H](O)[C@@H]4O[C@@H]4O[C@H](CO)[C@@H](O[C@@H]5O[C@H](CO)[C@H](O)[C@H](O)[C@H]5O)[C@H](O)[C@H]4NC(C)=O)[C@@H]3O)[C@H](O)[C@H]2NC(C)=O)[C@H](O)[C@H]1NC(C)=O)C(*)=O.O=C1C=CN([C@@H]2O[C@H](COP(=O)([O-])OP(=O)([O-])O[C@H]3O[C@H](CO)[C@H](O)[C@H](O)[C@H]3O)[C@@H](O)[C@H]2O)C(=O)N1>>*N[C@@H](CC(=O)N[C@@H]1O[C@H](CO)[C@@H](O[C@@H]2O[C@H](CO)[C@@H](O[C@@H]3O[C@H](CO[C@H]4O[C@H](CO)[C@@H](O)[C@H](O)[C@@H]4O[C@@H]4O[C@H](CO)[C@@H](O[C@@H]5O[C@H](CO)[C@H](O)[C@H](O)[C@H]5O)[C@H](O)[C@H]4NC(C)=O)[C@@H](O[C@@H]4O[C@H](CO)[C@@H](O)[C@H](O)[C@H]4NC(C)=O)[C@H](O[C@H]4O[C@H](CO)[C@@H](O)[C@H](O)[C@@H]4O[C@@H]4O[C@H](CO)[C@@H](O[C@@H]5O[C@H](CO)[C@H](O)[C@H](O)[C@H]5O)[C@H](O)[C@H]4NC(C)=O)[C@@H]3O)[C@H](O)[C@H]2NC(C)=O)[C@H](O)[C@H]1NC(C)=O)C(*)=O.O=C1C=CN([C@@H]2O[C@H](COP(=O)([O-])OP(=O)([O-])[O-])[C@@H](O)[C@H]2O)C(=O)N1.[H+]
Status: approved, chemically balanced.

Enzymes curated in Swiss-Prot (4 proteins, 4 organisms):
- Bos taurus (Bovine): B4GALT1, Beta-1,4-galactosyltransferase 1 (P08037; physiological direction left-to-right; experimental; PMID:35872821)
- Homo sapiens (Human): B4GALT1, Beta-1,4-galactosyltransferase 1 (P15291; physiological direction left-to-right; by similarity)
- Mus musculus (Mouse): B4galt1, Beta-1,4-galactosyltransferase 1 (P15535; physiological direction left-to-right; by similarity)
- Rattus norvegicus (Rat): B4galt1, Beta-1,4-galactosyltransferase 1 (P80225; physiological direction left-to-right; by similarity)

Literature: PMID:35872821

These participants make up RHEA:85471: an N(4)-{beta-D-Gal-(1->4)-beta-D-GlcNAc-(1->2)-alpha-D-Man-(1->3)-[beta-D-GlcNAc-(1->4)]-[beta-D-GlcNAc-(1->2)-alpha-D-Man-(1->6)]-beta-D-Man-(1->4)-beta-D-GlcNAc-(1->4)-beta-D-GlcNAc}-L-asparaginyl-[protein] + UDP-alpha-D-galactose = an N(4)-{beta-D-Gal-(1->4)-beta-D-GlcNAc-(1->2)-alpha-D-Man-(1->3)-[beta-D-GlcNAc-(1->4)]-[beta-D-Gal-(1->4)-beta-D-GlcNAc-(1->2)-alpha-D-Man-(1->6)]-beta-D-Man-(1->4)-beta-D-GlcNAc-(1->4)-beta-D-GlcNAc}-L-asparaginyl-[protein] + UDP + H(+)
